Pathway figure: Major pathways of protein de-nitrosylation
Paper: Nitrosative stress in Parkinson’s disease. Morgan G. Stykel, et al. NPJ Parkinsons Dis. 2022;8:104. PMC9372037, F4
Possible Homo sapiens genes, matched automatically to the figure's text: TXN, VAC14, GLRX, FAM20C, ADH5

Caption: Two major de-nitrosylation pathways reduce s-nitrosocysteine in cells: the thioredoxin reductase (Trx) family of redox sensors that includes Glutaredoxin (Grx), and the indirect S-nitrosoglutathione reductase (GSNOR) system. a Trx removes the s-nitrosyl-group from the protein-SNO (either through Trx-mediated trans-nitrosylation or Trx-disulfide-bond formation within the protein-SNO) and then b generates a disulfide bond, freeing HON or NO + H+. Alternatively, the GSNOR system c first requires that glutathione (GSH) react with the s-nitrosocysteine of an S-nitrosylated protein, transferring the nitrosyl-group to the thiol of the cysteinyl-group of GSH generating GSNO. d Next, the enzyme S-nitrosoglutathione reductase (GSNOR) and co-enzyme NADH catalyzes the conversion of GSNO to an N-hydrosulfinamide (GSNOH) intermediate and subsequently to glutathione-disulfide (protein-GSSG) and hydroxylamine (not shown). e Protein-GSSG is then reduced to GSH through the activity of glutathione reductase (GR) and co-enzyme NADPH. f The Grx member of the Trx family has two modes of SNO reduction. Grx can form an oxidized Grx intermediate (Grx-SNO) on one cysteine residue following transfer of the nitrosyl-group from protein-SNO. This can either be reduced though the GSH pathway described above (mono-thiol reaction) or through the traditional Trx system (diol-thiol reaction) by producing a disulfide bond. g The now oxidized Grx is reduced by two GSH molecules to restore the cycle. This figure was created using Biorender.
